An enzyme

## Reaction
  Transfers the non-reducing terminal alpha-D-glucose residue from a (1->4)-alpha-D-glucan to the 4-position of a free glucose or of a glucosyl residue at the non-reducing terminus of a (1->4)-alpha-D-glucan, thus bringing about the rearrangement of oligosaccharides

This enzyme is oligosaccharide 4-alpha-D-glucosyltransferase.
EC 2.4.1.161
Class: Transferases > Glycosyltransferases > Hexosyltransferases
Systematic name: (1->4)-alpha-D-glucan:(1->4)-alpha-D-glucan 4-alpha-D-glucosyltransferase
Also called: amylase III; 1,4-alpha-glucan:1,4-alpha-glucan 4-alpha-glucosyltransferase; 1,4-alpha-D-glucan:1,4-alpha-D-glucan 4-alpha-D-glucosyltransferase; alpha-1,4-transglucosylase

## Comment
  The enzyme acts on amylose, amylopectin, glycogen and maltooligosaccharides. No detectable free glucose is formed, indicating the enzyme does not act as a hydrolase. The enzyme from the bacterium Cellvibrio japonicus has the highest activity with maltotriose as a donor, and also accepts maltose [3], while the enzyme from amoeba does not accept maltose [1,2]. Oligosaccharides with 1->6 linkages cannot function as donors, but can act as acceptors [3]. Unlike EC 2.4.1.25, 4-alpha-glucanotransferase, this enzyme can transfer only a single glucosyl residue.

## Orthologs
  oligosaccharide 4-alpha-D-glucosyltransferase (agd31B, K18820)

## History
  EC 2.4.1.161 created 1989, modified 2013

## References
  Nebinger P. Separation and characterization of four different amylases of Entamoeba histolytica. I. Purification and properties. Biol Chem Hoppe Seyler 367:161-7 (1986) PMID:2423097
  Nebinger P. Separation and characterization of four different amylases of Entamoeba histolytica. II. Characterization of amylases. Biol Chem Hoppe Seyler 367:169-76 (1986) PMID:2423098
  Larsbrink J et al. Structural enzymology of Cellvibrio japonicus Agd31B protein reveals alpha-transglucosylase activity in glycoside hydrolase family 31. J Biol Chem 287:43288-99 (2012) PMID:23132856
